Curated chemical-gene interactions, Comparative Toxicogenomics Database
Organism: Homo sapiens

The compound results in decreased expression of mRNA:
- ECE1, EDN1 (PMID 11326888)
- BDKRB1 (PMID 18039523)
- IL12B (PMID 11080718)

The compound results in decreased expression of protein:
- ALPL (PMID 1790624)

Interactions in context:
- HSD11B2 protein affects the susceptibility to the compound (PMID 11934730)
- the compound inhibits the reaction [IL3 protein results in increased expression of IL5RA protein] (PMID 10224351)
- the compound inhibits the reaction [IL5 protein results in increased expression of IL5RA protein] (PMID 10224351)

Effects on cell and tissue processes:
- [Cetirizine affects steroid biosynthetic process] which affects the chemical synthesis of the compound, in Adrenal Cortex, Cell Line, Tumor (PMID 29409762)
- [fexofenadine affects steroid biosynthetic process] which affects the chemical synthesis of the compound, in Adrenal Cortex, Cell Line, Tumor (PMID 29409762)
- [Promethazine affects steroid biosynthetic process] which affects the chemical synthesis of the compound, in Adrenal Cortex, Cell Line, Tumor (PMID 29409762)

Compound: Adrenal Cortex Hormones (MeSH D000305)
